Cadherin-5 (gene CDH5, UniProt P33151, HMDBP07521, locus 16q22.1); also called 7B4 antigen, CD144 antigen, VE-cadherin, Vascular endothelial cadherin

Organism: Homo sapiens
Location: Cell membrane; Cell junction; Single-pass type I membrane protein (Probable)
General function: Involved in calcium ion binding
Specific function: Cadherins are calcium dependent cell adhesion proteins. They preferentially interact with themselves in a homophilic manner in connecting cells; cadherins may thus contribute to the sorting of heterogeneous cell types. This cadherin may play a important role in endothelial cell biology through control of the cohesion and organization of the intercellular junctions. It associates with alpha-catenin forming a link to the cytoskeleton
Domains: Cadherin (PF00028), Cadherin_C (PF01049)

Associated metabolites
Calcium; Lenalidomide (PMID 18805433)

Gene Ontology
Component: cell part; membrane; plasma membrane
Function: ion binding; cation binding; metal ion binding; binding; calcium ion binding
Process: cellular process; cell adhesion; cell-cell adhesion; homophilic cell adhesion

References
PMID 18083107, PMID 16335952, PMID 19996314, PMID 10861224, PMID 2059658, PMID 7627717, PMID 9219219, PMID 1522121